Genome-Scale Reconstruction and Analysis of the Metabolic Network in the Hyperthermophilic Archaeon Sulfolobus Solfataricus
Genome-Scale Reconstruction and Analysis of the Metabolic Network in the Hyperthermophilic Archaeon Sulfolobus Solfataricus. Thomas Ulas, et al. PLoS One. 2012;7(8):e43401. PMC3432047, Figure 4

Solid arrows show the used pathways and their directions. Dashed arrows show available but not used pathways. Arrow size represents predicted flux though the pathways. Enzymes in this pathway: (1) glucose 1-dehydrogenase, (2) gluconolactonase, (3) gluconate dehydratase (4) 2-dehydro-3-deoxygluconokinase, (5) 2-dehydro-3-deoxy-phosphogluconate aldolase, (6) glyceraldehyde-3-phosphate dehydrogenase, (7) phosphoglycerate mutase, (8) phosphopyruvate hydratase, (9) pyruvate kinase, (10) pyruvate synthase, (11) citrate (Si)-synthase, (12) aconitate hydratase, (13) isocitrate dehydrogenase, (14) 2-oxoglutarate synthase, (15) succinate-CoA ligase, (16) succinate dehydrogenase, (17) fumarate hydratase, (18) malate dehydrogenase, (19) glucose 1-dehydrogenase, (20) galactonate dehydratase, (21) 2-keto-3-deoxygluconate aldolase, (22) aldehyde dehydrogenase, (23) glycerate kinase, (24) malate dehydrogenase, (25) phosphoenolpyruvate carboxykinase (GTP), (26) phosphoenolpyruvate carboxylase, ((27) pyruvate carboxylase, (28) triose-phosphate isomerase, (29) fructose-bisphosphate aldolase, (30) fructose-bisphosphatase, (31) glucose-6-phosphate isomerase, (32) beta-phosphoglucomutase, (33) glucose-1-phosphate adenylyltransferase, (34) starch synthase, (35) glucan 1,4-alpha-glucosidase, (36) 6-phospho-3-hexuloisomerase, (37) 3-hexulose-6-phosphate synthase, (38) ribose-5-phosphate isomerase, (39) ribose-phosphate diphosphokinase, (40) transketolase, (41) transketolase, (42) sulfite reductase, (43) phosphoadenylyl-sulfate reductase, (44) sulfate adenylyltransferase, (45) adenylyl-sulfate kinase, (46) 3′(2′),5′-bisphosphate nucleotidase, (47) phosphoglycerate kinase, (48) glyceraldehyde-3-phosphate dehydrogenase.
